Enzyme class EC 2.7.13.-: Transferases > Transferring phosphorus-containing groups > Protein-histidine kinases

Members:

- EC 2.7.13.1: protein-histidine pros-kinase. L-histidyl-[protein] + ATP = N(pros)-phospho-L-histidyl-[protein] + ADP + H(+)
- EC 2.7.13.2: protein-histidine tele-kinase. L-histidyl-[protein] + ATP = N(tele)-phospho-L-histidyl-[protein] + ADP + H(+)
- EC 2.7.13.3: histidine kinase. ATP + protein L-histidine = ADP + protein N-phospho-L-histidine
